A glycan

## Properties
- Mass: 746.7
- Composition: (Gal)1 (GlcNAc)2 (S)2

## Pathways
- Glycosaminoglycan degradation (map00531)
- Metabolic pathways (map01100)

## Modules
- Keratan sulfate degradation (M00079)

Name of this glycan: (Gal)1 (GlcNAc)2 (S)2
KEGG glycan G13073
